Causal activity model. Organism: Danio rerio.

1. activity of copb2 [PMID 34450031]
   is causally upstream of or within notochord development [PMID 34450031]

2. activity of copb2 [PMID 34450031]
   is causally upstream of or within endoplasmic reticulum localization [PMID 34450031]

3. activity of copb2 [PMID 34450031]
   is causally upstream of or within Golgi localization [PMID 34450031]

Gene products: copb2

Model: Notochord development enabled by copb2 Drer